Reaction: Protein-L-arginine (MNXM146517) + tRNA (MNXM91319) = Protein (MNXM733324) + L-Arginyl-tRNA (MNXM741231)
Not balanced or not checked.

The same reaction in each source database:
- ModelSEED: Protein + L-Arginyl-tRNA = tRNA + L-Arginyl-protein

Names: L-Arginyl-tRNA:protein arginyltransferase; arginyltransferase
EC numbers: 2.3.2.8 (arginyltransferase)
Source identifiers: ModelSEED rxn06511
MetaNetX MNXR135273
